Ortholog: beta-galactoside alpha-2,6-sialyltransferase (sialyltransferase 1)
KEGG ortholog K00778
Symbol: ST6GAL1
EC: 2.4.3.1

Reactions catalysed:
- 2 CMP-N-acetylneuraminate + G00017 <=> 2 CMP + DS 3 (R05990)
- CMP-N-acetylneuraminate + G13054 <=> CMP + G10982 (R09298)

Pathways:
- N-Glycan biosynthesis (map00510)
- Other types of O-glycan biosynthesis (map00514)
- Metabolic pathways (map01100)

Modules:
- N-glycan biosynthesis, complex type (M00075)

Functional classification:
- KEGG Orthology (KO) > Brite Hierarchies > Protein families: metabolism > Glycosyltransferases
- Enzymes > 2. Transferases > 2.4  Glycosyltransferases > 2.4.3  Sialyltransferases > 2.4.3.1  beta-galactoside alpha-(2,6)-sialyltransferase
- Glycosyltransferases > Terminal extension > Sialyltransferase
- Glycosyltransferase reactions [br08203.html] > Sialyltransferase reactions

Genes in model organisms:
- Homo sapiens (human): ST6GAL1
- Mus musculus (house mouse): St6gal1
- Rattus norvegicus (rat): St6gal1
- Danio rerio (zebrafish): st6gal1

Cross-references:
- GO: 0003835
- CAZy: GT29

References:
- Grundmann U et al. Complete cDNA sequence encoding human beta-galactoside alpha-2,6-sialyltransferase. Nucleic Acids Res 18:667 (1990) PMID:2408023
